# Aucubigenin
KEGG compound C22672

Properties
Formula: C9H12O4
Exact mass: 184.0736
Mol weight: 184.19

Classification
Dietary phytochemicals [br08012.html] > Other phytochemicals

Cross-references
CAS: 64274-28-8
PubChem: 497620028
